CD2AP: pathway-derived functional interactions
Reactome functional interaction network. Organism: Homo sapiens.

CD2AP is functionally linked, without direction, to [same complex, shared input] CBL, FLT1, FYN, KIRREL1, NPHS1, NPHS2, PIK3CA, PIK3CB, PIK3R1, PIK3R2, VEGFA.